IQGAPs choreograph cellular signaling from the membrane to the nucleus
PMC4344846

Possible Homo sapiens genes, matched automatically to the figure's text: GSK3B, APC, IQGAP1, RAN, ZNRF3, LRP6, LRP5, LGR4
